Pathway figure: Visual integration of quantitative proteomic data, pathways and protein interactions.
Paper: Visual integration of quantitative proteomic data, pathways and protein interactions. Radu Jianu, et al. IEEE Trans Vis Comput Graph. ;16(4):609-620. PMC2872116, Fig. 4

Caption: Proteins and interactions from HPRD (small fonts) that are connected to the canonical pathway model are: (left) integrated directly into the signaling pathway image with one protein selected and its interactions highlighted; (right) structured around a user-constructed model; different classes of proteins have different appearances: experimental proteins are colored yellow, kinases are drawn as hexagons and receptors as irregular stars; several experimental proteins are not known to be connected to the pathway and are therefore located in the lower right corner. HPRD proteins are placed in a structured manner between the pathway proteins based on their separation from the pathway proteins. (cutout) Disadvantage of simply drawing the network on top of the pathway image: HPRD interactions obscure elements of the canonical pathway; compare to the improved method (left) in which important pathway elements remain in the foreground.
